Adenosine Triphosphate (part 3 of 8)
Homo sapiens, Comparative Toxicogenomics Database, MeSH D000255

- [Lipopolysaccharides co-treated with Adenosine Triphosphate] results in increased expression of NLRP3 mRNA (PMID 24149798)
- [Lipopolysaccharides co-treated with Adenosine Triphosphate] results in increased expression of NLRP3 protein (PMID 26586371, 34217685, 35131329)
- Luteolin inhibits the reaction [[Lipopolysaccharides co-treated with Adenosine Triphosphate] results in increased expression of NLRP3 protein] (PMID 34217685)
- malvidin inhibits the reaction [[Lipopolysaccharides co-treated with Adenosine Triphosphate] results in increased expression of NLRP3 protein] (PMID 38135199)
- mitochondrial uncoupler BAM15 inhibits the reaction [[Adenosine Triphosphate co-treated with lipopolysaccharide, E coli O55-B5] results in increased expression of NLRP3 protein] (PMID 33524445)
- N-(1,2,3,5,6,7-hexahydro-S-indacen-4-ylcarbamoyl)-4-(2-hydroxy-2-propanyl)-2-furansulfonamide affects the reaction [[lipopolysaccharide, Escherichia coli O111 B4 co-treated with Adenosine Triphosphate] results in increased expression of NLRP3 protein] (PMID 38401882)
- N-(1,2,3,5,6,7-hexahydro-S-indacen-4-ylcarbamoyl)-4-(2-hydroxy-2-propanyl)-2-furansulfonamide inhibits the reaction [[lipopolysaccharide, Escherichia coli O111 B4 co-treated with Adenosine Triphosphate] results in increased expression of NLRP3 protein] (PMID 32721574)
- neoisoliquiritin affects the reaction [[lipopolysaccharide, Escherichia coli O111 B4 co-treated with Adenosine Triphosphate] results in increased expression of NLRP3 protein] (PMID 38401882)
- Niclosamide inhibits the reaction [[Adenosine Triphosphate co-treated with lipopolysaccharide, E coli O55-B5] results in increased expression of NLRP3 protein] (PMID 33524445)
- SR18292 inhibits the reaction [malvidin inhibits the reaction [[Lipopolysaccharides co-treated with Adenosine Triphosphate] results in increased expression of NLRP3 protein]] (PMID 38135199)
- ubiquinone-O inhibits the reaction [[Lipopolysaccharides co-treated with Adenosine Triphosphate] results in increased expression of NLRP3 protein] (PMID 36847822)
- Adenosine Triphosphate affects the reaction [Doxorubicin binds to NOLC1 protein] (PMID 17129415)
- [Lipopolysaccharides co-treated with Adenosine Triphosphate] results in increased expression of NOS2 protein (PMID 36847822)
- NOS2 protein affects the reaction [Adenosine Triphosphate results in increased metabolism of RELA protein] (PMID 21464294)
- ubiquinone-O inhibits the reaction [[Lipopolysaccharides co-treated with Adenosine Triphosphate] results in increased expression of NOS2 protein] (PMID 36847822)
- Adenosine Triphosphate affects the reaction [Alcohols affects the phosphorylation of NOS3 protein] (PMID 24300283)
- Adenosine Triphosphate inhibits the reaction [Alcohols results in decreased expression of NOS3 protein] (PMID 24300283)
- NPY protein affects the susceptibility to Adenosine Triphosphate (PMID 15003356)
- [OAS1 protein results in increased metabolism of Adenosine Triphosphate] which results in increased chemical synthesis of 2',5'-oligoadenylate (PMID 15732009)
- 5-(3-bromophenyl)-1,3-dihydro-2H-benzofuro(3,2-e)-1,4-diazepin-2-one inhibits the reaction [Adenosine Triphosphate results in increased activity of P2RX4 protein] (PMID 30545933)
- coomassie Brilliant Blue inhibits the reaction [Adenosine Triphosphate results in increased activity of P2RX4 protein] (PMID 10860929)
- [ginsenoside compound K co-treated with Adenosine Triphosphate] results in increased activity of P2RX4 protein (PMID 30545933)
- ginsenoside compound K promotes the reaction [Adenosine Triphosphate results in increased activity of P2RX4 protein] (PMID 30545933)
- ginsenoside Rb1 promotes the reaction [Adenosine Triphosphate results in increased activity of P2RX4 protein] (PMID 30545933)
- ginsenoside Rd promotes the reaction [Adenosine Triphosphate results in increased activity of P2RX4 protein] (PMID 30545933)
- Ivermectin promotes the reaction [Adenosine Triphosphate results in increased activity of P2RX4 protein] (PMID 30545933)
- [Resveratrol co-treated with Adenosine Triphosphate co-treated with Lipopolysaccharides] results in increased expression of P2RX4 mRNA (PMID 24149798)
- [Resveratrol co-treated with Adenosine Triphosphate co-treated with Lipopolysaccharides] results in increased expression of P2RX4 protein (PMID 24149798)
- Adenosine Triphosphate binds to and results in increased activity of P2RX7 protein (PMID 31263019)
- [Adenosine Triphosphate co-treated with Lipopolysaccharides] results in increased expression of P2RX7 mRNA (PMID 24149798)
- [Adenosine Triphosphate co-treated with Lipopolysaccharides] results in increased expression of P2RX7 protein (PMID 24149798)
- AZ10606120 inhibits the reaction [Adenosine Triphosphate results in increased activity of P2RX7 protein] (PMID 30545933)
- AZ 11645373 inhibits the reaction [Adenosine Triphosphate binds to and results in increased activity of P2RX7 protein] (PMID 31263019)
- calmidazolium inhibits the reaction [Adenosine Triphosphate binds to and results in increased activity of P2RX7 protein] (PMID 31263019)
- coomassie Brilliant Blue inhibits the reaction [Adenosine Triphosphate binds to and results in increased activity of P2RX7 protein] (PMID 31263019)
- KN 62 inhibits the reaction [Adenosine Triphosphate binds to and results in increased activity of P2RX7 protein] (PMID 31263019)
- P2RX7 protein affects the reaction [Adenosine Triphosphate results in increased secretion of SELL protein] (PMID 11003599)
- P2RX7 protein affects the reaction [Adenosine Triphosphate results in increased transport of Barium] (PMID 11003599)
- P2RX7 protein results in increased susceptibility to Adenosine Triphosphate (PMID 27481062)
- pyridoxal phosphate-6-azophenyl-2',4'-disulfonic acid inhibits the reaction [Adenosine Triphosphate binds to and results in increased activity of P2RX7 protein] (PMID 31263019)
- Resveratrol inhibits the reaction [[Adenosine Triphosphate co-treated with Lipopolysaccharides] results in increased expression of P2RX7 mRNA] (PMID 24149798)
- Resveratrol inhibits the reaction [[Adenosine Triphosphate co-treated with Lipopolysaccharides] results in increased expression of P2RX7 protein] (PMID 24149798)
- ZINC58368839 inhibits the reaction [Adenosine Triphosphate binds to and results in increased activity of P2RX7 protein] (PMID 31263019)
- Adenosine Triphosphate binds to and results in increased activity of P2RY1 protein (PMID 12694404)
- [Adenosine Triphosphate binds to and results in increased activity of P2RY1 protein] which results in increased abundance of Calcium (PMID 12694404)
- N(6)-methyl-2'-deoxyadenosine 3',5'-diphosphate inhibits the reaction [P2RY1 protein promotes the reaction [Adenosine Triphosphate results in decreased susceptibility to Hydrogen Peroxide]] (PMID 22129738)
- P2RY1 protein promotes the reaction [Adenosine Triphosphate results in decreased susceptibility to Hydrogen Peroxide] (PMID 22129738)
- Trichloroethylene inhibits the reaction [[Adenosine Triphosphate binds to and results in increased activity of P2RY1 protein] which results in increased abundance of Calcium] (PMID 12694404)
- [Adenosine Triphosphate binds to P2RY11 protein] which results in increased susceptibility to Cisplatin (PMID 21503959)
- MRS 2211 inhibits the reaction [P2RY13 protein promotes the reaction [Adenosine Triphosphate results in decreased susceptibility to Hydrogen Peroxide]] (PMID 22129738)
- P2RY13 protein promotes the reaction [Adenosine Triphosphate results in decreased susceptibility to Hydrogen Peroxide] (PMID 22129738)
- [Adenosine Triphosphate results in increased activity of P2RY2 protein] which results in increased abundance of Calcium (PMID 11527950)
- Adenosine Triphosphate binds to and results in increased activity of P2RY4 protein (PMID 12694404)
- [Adenosine Triphosphate binds to and results in increased activity of P2RY4 protein] which results in increased abundance of Calcium (PMID 12694404)
- Trichloroethylene inhibits the reaction [[Adenosine Triphosphate binds to and results in increased activity of P2RY4 protein] which results in increased abundance of Calcium] (PMID 12694404)
- N,N''-1,4-butanediylbis(N'-(3-isothiocyanatophenyl))thiourea inhibits the reaction [P2RY6 protein promotes the reaction [Adenosine Triphosphate results in decreased susceptibility to Hydrogen Peroxide]] (PMID 22129738)
- P2RY6 protein promotes the reaction [Adenosine Triphosphate results in decreased susceptibility to Hydrogen Peroxide] (PMID 22129738)
- Carbenoxolone inhibits the reaction [PANX1 protein results in increased export of Adenosine Triphosphate] (PMID 19213873)
- PANX1 protein results in increased export of Adenosine Triphosphate (PMID 19213873)
- Probenecid inhibits the reaction [PANX1 protein results in increased export of Adenosine Triphosphate] (PMID 19213873)
- PARP1 mutant form inhibits the reaction [Cadmium results in decreased abundance of Adenosine Triphosphate] (PMID 21767558)
- Adenosine Triphosphate promotes the reaction [Resveratrol results in decreased activity of PFKM protein] (PMID 23454376)
- 2-(1H-indazol-4-yl)-6-(4-methanesulfonylpiperazin-1-ylmethyl)-4-morpholin-4-ylthieno(3,2-d)pyrimidine inhibits the reaction [Adenosine Triphosphate binds to PIK3CA protein] (PMID 18754654)
- Adenosine Triphosphate inhibits the reaction [Resveratrol results in decreased activity of [PIK3R1 protein binds to PIK3CA protein]] (PMID 17550345)
- PMVK protein results in increased hydrolysis of Adenosine Triphosphate (PMID 9392419)
- PPARG protein mutant form results in decreased abundance of Adenosine Triphosphate (PMID 26670611)
- PPARG protein results in decreased abundance of Adenosine Triphosphate (PMID 26670611)
- Rosiglitazone promotes the reaction [PPARG protein results in decreased abundance of Adenosine Triphosphate] (PMID 26670611)
- UCP1 protein promotes the reaction [PPARG protein mutant form results in decreased abundance of Adenosine Triphosphate] (PMID 26670611)
- UCP1 protein promotes the reaction [Rosiglitazone promotes the reaction [PPARG protein results in decreased abundance of Adenosine Triphosphate]] (PMID 26670611)
- [Lipopolysaccharides co-treated with Adenosine Triphosphate] results in decreased expression of PPARGC1A protein (PMID 38135199)
- malvidin inhibits the reaction [[Lipopolysaccharides co-treated with Adenosine Triphosphate] results in decreased expression of PPARGC1A protein] (PMID 38135199)
- Adenosine Triphosphate binds to and affects the folding of PPP5C protein (PMID 23184943)
- [[Adenosine Triphosphate co-treated with PRKCA protein] results in increased phosphorylation of RALBP1 protein] which results in increased transport of Doxorubicin (PMID 16087181)
- [Adenosine Triphosphate co-treated with Lipopolysaccharides] results in increased expression of PTGS2 protein (PMID 24149798)
- Resveratrol inhibits the reaction [[Adenosine Triphosphate co-treated with Lipopolysaccharides] results in increased expression of PTGS2 protein] (PMID 24149798)
- [lipopolysaccharide, Escherichia coli O111 B4 co-treated with Adenosine Triphosphate] results in increased expression of PYCARD protein (PMID 32721574, 38401882)
- [Lipopolysaccharides co-treated with Adenosine Triphosphate] results in decreased expression of PYCARD mRNA (PMID 24149798)
- [Lipopolysaccharides co-treated with Adenosine Triphosphate] results in increased expression of PYCARD protein (PMID 38135199)
- malvidin inhibits the reaction [[Lipopolysaccharides co-treated with Adenosine Triphosphate] results in increased expression of PYCARD protein] (PMID 38135199)
- N-(1,2,3,5,6,7-hexahydro-S-indacen-4-ylcarbamoyl)-4-(2-hydroxy-2-propanyl)-2-furansulfonamide affects the reaction [[lipopolysaccharide, Escherichia coli O111 B4 co-treated with Adenosine Triphosphate] results in increased expression of PYCARD protein] (PMID 38401882)
- N-(1,2,3,5,6,7-hexahydro-S-indacen-4-ylcarbamoyl)-4-(2-hydroxy-2-propanyl)-2-furansulfonamide inhibits the reaction [[lipopolysaccharide, Escherichia coli O111 B4 co-treated with Adenosine Triphosphate] results in increased expression of PYCARD protein] (PMID 32721574)
- neoisoliquiritin affects the reaction [[lipopolysaccharide, Escherichia coli O111 B4 co-treated with Adenosine Triphosphate] results in increased expression of PYCARD protein] (PMID 38401882)
- Resveratrol inhibits the reaction [[Lipopolysaccharides co-treated with Adenosine Triphosphate] results in decreased expression of PYCARD mRNA] (PMID 24149798)
- Adenosine Triphosphate promotes the reaction [RALBP1 protein affects the transport of Leukotriene C4] (PMID 15386349)
- [Adenosine Triphosphate co-treated with Lipopolysaccharides] affects the localization of RELA protein (PMID 24149798)
- [Lipopolysaccharides co-treated with Adenosine Triphosphate] results in increased phosphorylation of and affects the localization of RELA protein (PMID 34217685)
- Luteolin inhibits the reaction [[Lipopolysaccharides co-treated with Adenosine Triphosphate] results in increased phosphorylation of and affects the localization of RELA protein] (PMID 34217685)
- Resveratrol promotes the reaction [[Adenosine Triphosphate co-treated with Lipopolysaccharides] affects the localization of RELA protein] (PMID 24149798)
- S-Nitrosoglutathione promotes the reaction [Adenosine Triphosphate results in increased metabolism of RELA protein] (PMID 21464294)
- Niclosamide inhibits the reaction [Adenosine Triphosphate results in increased expression of RHOF mRNA] (PMID 29733962)
- Adenosine Triphosphate results in increased expression of and results in increased secretion of S100A4 protein (PMID 29733962)
- Niclosamide inhibits the reaction [Adenosine Triphosphate results in increased expression of S100A4 protein] (PMID 29733962)
- Ozone inhibits the reaction [[SFTPA1 protein polymorphism binds to SFTPA2 protein polymorphism] inhibits the reaction [Adenosine Triphosphate results in increased secretion of Phosphatidylcholines]] (PMID 15065867)
- Ozone inhibits the reaction [SFTPA1 protein polymorphism inhibits the reaction [Adenosine Triphosphate results in increased secretion of Phosphatidylcholines]] (PMID 15065867)
- [SFTPA1 protein polymorphism binds to SFTPA2 protein polymorphism] inhibits the reaction [Adenosine Triphosphate results in increased secretion of Phosphatidylcholines] (PMID 15065867)
- Ozone inhibits the reaction [SFTPA2 protein polymorphism inhibits the reaction [Adenosine Triphosphate results in increased secretion of Phosphatidylcholines]] (PMID 15065867)
- SFTPA2 protein polymorphism inhibits the reaction [Adenosine Triphosphate results in increased secretion of Phosphatidylcholines] (PMID 15065867)
- [STK11 protein co-treated with Adenosine Triphosphate] results in increased activity of and results in increased phosphorylation of SIRT1 protein (PMID 34216621)
- SLC25A14 protein results in decreased chemical synthesis of Adenosine Triphosphate (PMID 20600837)
- SLC2A4 protein results in increased abundance of Adenosine Triphosphate (PMID 34904774)
- [SLC46A1 protein results in increased susceptibility to N-((5-((2-amino-4-oxo-4,7-dihydro-3H-pyrrolo(2,3-d)pyrimidin-6-yl)propyl)thiophen-2-yl)carbonyl)glutamic acid] which results in decreased chemical synthesis of Adenosine Triphosphate (PMID 21879757)
- Adenosine Triphosphate inhibits the reaction [TSHB protein results in increased expression of SLC5A5 protein] (PMID 16439463)
- GW8510 inhibits the reaction [SNCA protein results in decreased abundance of Adenosine Triphosphate] (PMID 24989254)
- SB 216763 inhibits the reaction [SNCA protein results in decreased abundance of Adenosine Triphosphate] (PMID 24989254)
- SNCA protein results in decreased abundance of Adenosine Triphosphate (PMID 24989254)
- [Dimethyl Sulfoxide co-treated with TGFB1 protein] results in decreased abundance of Adenosine Triphosphate (PMID 35366062)
- 1,10-phenanthroline inhibits the reaction [Adenosine Triphosphate results in decreased expression of TIMM17A protein] (PMID 24315374)
- [Adenosine Triphosphate co-treated with lipopolysaccharide, Escherichia coli O111 B4] results in increased secretion of TNF protein (PMID 37001609)
- Adenosine Triphosphate inhibits the reaction [Lipopolysaccharides results in increased expression of TNF protein] (PMID 17707769)
- [Asbestos, Amosite co-treated with TNF protein] results in increased metabolism of Adenosine Triphosphate (PMID 8817062)
- Disulfiram inhibits the reaction [[Lipopolysaccharides co-treated with Adenosine Triphosphate] results in increased secretion of TNF protein] (PMID 33851234)
- hydroxysafflor yellow A inhibits the reaction [[Adenosine Triphosphate co-treated with lipopolysaccharide, Escherichia coli O111 B4] results in increased secretion of TNF protein] (PMID 37001609)
- [Lipopolysaccharides co-treated with Adenosine Triphosphate] results in increased secretion of TNF protein (PMID 33851234)
- Rosiglitazone inhibits the reaction [TNF protein results in decreased chemical synthesis of Adenosine Triphosphate] (PMID 24898700)
- TNF protein results in decreased chemical synthesis of Adenosine Triphosphate (PMID 24898700)
- Vitamin K 3 promotes the reaction [[Asbestos, Amosite co-treated with TNF protein] results in increased metabolism of Adenosine Triphosphate] (PMID 8817062)
- Cannabidiol metabolite inhibits the reaction [TOP2A protein results in increased hydrolysis of Adenosine Triphosphate] (PMID 29272108)
- copper-thiosemicarbazone complex analog inhibits the reaction [TOP2A protein results in increased hydrolysis of Adenosine Triphosphate] (PMID 26982206)
- Dithiothreitol inhibits the reaction [Cannabidiol metabolite inhibits the reaction [TOP2A protein results in increased hydrolysis of Adenosine Triphosphate]] (PMID 29272108)
- Emodin inhibits the reaction [TOP2A results in increased hydrolysis of Adenosine Triphosphate] (PMID 20855424)
- Etoposide metabolite inhibits the reaction [TOP2A protein results in increased hydrolysis of Adenosine Triphosphate] (PMID 27533850)
- Thiosemicarbazones analog inhibits the reaction [TOP2A protein results in increased hydrolysis of Adenosine Triphosphate] (PMID 26982206)
- TOP2A protein results in increased hydrolysis of Adenosine Triphosphate (PMID 26982206, 27533850, 29272108)
- TOP2A results in increased hydrolysis of Adenosine Triphosphate (PMID 20855424)
- cannabidiol hydroxyquinone inhibits the reaction [TOP2B protein results in increased hydrolysis of Adenosine Triphosphate] (PMID 29272108)
- Cannabidiol metabolite inhibits the reaction [TOP2B protein results in increased hydrolysis of Adenosine Triphosphate] (PMID 29272108)
- TOP2B protein results in increased hydrolysis of Adenosine Triphosphate (PMID 29272108)
- TP53 gene mutant form results in increased abundance of Adenosine Triphosphate (PMID 33070465)
- TP53 protein inhibits the reaction [Deoxyglucose results in decreased abundance of Adenosine Triphosphate] (PMID 21042727)
- Adenosine Triphosphate promotes the reaction [Cesium-137 results in increased expression of and affects the localization of TP53BP1 protein] (PMID 32941855)
- AZ10606120 inhibits the reaction [Adenosine Triphosphate promotes the reaction [Cesium-137 results in increased expression of and affects the localization of TP53BP1 protein]] (PMID 32941855)
- pyridoxal phosphate-6-azophenyl-2',4'-disulfonic acid inhibits the reaction [Adenosine Triphosphate promotes the reaction [Cesium-137 results in increased expression of and affects the localization of TP53BP1 protein]] (PMID 32941855)
- U 0126 inhibits the reaction [Adenosine Triphosphate promotes the reaction [Cesium-137 results in increased expression of and affects the localization of TP53BP1 protein]] (PMID 32941855)
- Adenosine Triphosphate inhibits the reaction [UCP2 protein results in increased transport of Protons] (PMID 12734183)
- Adenosine Triphosphate inhibits the reaction [UCP3 protein results in increased transport of Protons] (PMID 12734183)
- VDAC1 mutant form inhibits the reaction [chromium hexavalent ion results in decreased abundance of Adenosine Triphosphate] (PMID 22858589)

Effects on cell and tissue processes:
- [cinnamaldehyde results in decreased aerobic respiration] which results in decreased abundance of Adenosine Triphosphate, in Bronchi, Epithelial Cells, Cells, Cultured, Mitochondria (PMID 30604630)
- [MIR181A2 affects AIM2 inflammasome complex] inhibits the reaction [[Cadmium co-treated with Adenosine Triphosphate] results in increased expression of and results in increased secretion of IL1B protein], in THP-1 Cells, Macrophages (PMID 31463135)
- [Adenosine Triphosphate co-treated with lipopolysaccharide, Escherichia coli O111 B4] affects amino acid metabolic process, in THP-1 Cells (PMID 37001609)
- [[Adenosine Triphosphate co-treated with lipopolysaccharide, Escherichia coli O111 B4] affects amino acid metabolic process] which results in increased abundance of Lysine, in THP-1 Cells (PMID 37001609)
- [[Adenosine Triphosphate co-treated with lipopolysaccharide, Escherichia coli O111 B4] affects amino acid metabolic process] which results in increased abundance of Tyrosine, in THP-1 Cells (PMID 37001609)
- [Adenosine Triphosphate co-treated with lipopolysaccharide, Escherichia coli O111 B4 co-treated with hydroxysafflor yellow A] affects amino acid metabolic process, in THP-1 Cells (PMID 37001609)
- [[Adenosine Triphosphate co-treated with lipopolysaccharide, Escherichia coli O111 B4 co-treated with hydroxysafflor yellow A] affects amino acid metabolic process] which results in increased abundance of Lysine, in THP-1 Cells (PMID 37001609)
- [[Adenosine Triphosphate co-treated with lipopolysaccharide, Escherichia coli O111 B4 co-treated with hydroxysafflor yellow A] affects amino acid metabolic process] which results in increased abundance of Tyrosine, in THP-1 Cells (PMID 37001609)
- Adenosine Triphosphate analog results in increased apoptotic process, in Cervix Uteri, Epidermis, Cell Line, Tumor (PMID 15459114)
- Adenosine Triphosphate results in increased apoptotic process, in Thyroid Gland, Cell Line, Tumor (PMID 19448140)
- [Colforsin co-treated with 1-Methyl-3-isobutylxanthine] inhibits the reaction [Adenosine Triphosphate analog results in increased apoptotic process], in Cervix Uteri, Epidermis, Cell Line, Tumor (PMID 15459114)
- EGF protein promotes the reaction [Epinephrine inhibits the reaction [Adenosine Triphosphate analog results in increased apoptotic process]], in Cervix Uteri, Epidermis, Cell Line, Tumor (PMID 15459114)
- EGF protein promotes the reaction [[Epinephrine results in decreased activity of P2RX7 protein] inhibits the reaction [Adenosine Triphosphate analog results in increased apoptotic process]], in Cervix Uteri, Epidermis, Cell Line, Tumor (PMID 15459114)
- Epinephrine inhibits the reaction [Adenosine Triphosphate analog results in increased apoptotic process], in Cervix Uteri, Epidermis, Cell Line, Tumor (PMID 15459114)
- [Epinephrine results in decreased activity of P2RX7 protein] inhibits the reaction [Adenosine Triphosphate analog results in increased apoptotic process], in Cervix Uteri, Epidermis, Cell Line, Tumor (PMID 15459114)
- Suramin inhibits the reaction [Adenosine Triphosphate results in increased apoptotic process], in Thyroid Gland, Cell Line, Tumor (PMID 19448140)
- Terbutaline inhibits the reaction [Adenosine Triphosphate analog results in increased apoptotic process], in Cervix Uteri, Epidermis, Cell Line, Tumor (PMID 15459114)
- zinterol inhibits the reaction [Adenosine Triphosphate analog results in increased apoptotic process], in Cervix Uteri, Epidermis, Cell Line, Tumor (PMID 15459114)
- [Alpha-Amanitin affects ATP biosynthetic process] which results in increased abundance of Adenosine Triphosphate, in Hep G2 Cells, Intracellular Space (PMID 32193566)
- [Chloramphenicol affects ATP biosynthetic process] which results in decreased abundance of Adenosine Triphosphate, in K562 Cells (PMID 31915244)
- [Deoxyglucose affects ATP biosynthetic process] which results in decreased abundance of Adenosine Triphosphate, in Prostate, Cell Line, Tumor, Intracellular Space (PMID 32619556)
- [FV-429 compound affects ATP biosynthetic process] which results in decreased abundance of Adenosine Triphosphate, in Prostate, Cell Line, Tumor, Intracellular Space (PMID 32619556)
- [Josamycin affects ATP biosynthetic process] which affects the abundance of Adenosine Triphosphate, in K562 Cells (PMID 31915244)
- [[lead acetate results in increased abundance of Lead] which affects ATP biosynthetic process] which results in decreased abundance of Adenosine Triphosphate, in Neurons, Cell Line, Tumor (PMID 31874198)
- PPIF protein affects the reaction [[[lead acetate results in increased abundance of Lead] which affects ATP biosynthetic process] which results in decreased abundance of Adenosine Triphosphate], in Neurons, Cell Line, Tumor (PMID 31874198)
- [Rotenone affects ATP biosynthetic process] which results in decreased abundance of Adenosine Triphosphate, in Neurons, Cell Line, Tumor, Intracellular Space (PMID 32001317)
- [tris(1,3-dichloro-2-propyl)phosphate affects ATP biosynthetic process] which results in decreased abundance of Adenosine Triphosphate, in Cornea, Epithelial Cells, Cells, Cultured (PMID 28641197)
- [1-Methyl-4-phenylpyridinium affects ATP metabolic process] which results in decreased abundance of Adenosine Triphosphate, in Hep G2 Cells (PMID 32949729)
- [1-Methyl-4-phenylpyridinium affects ATP metabolic process] which results in decreased abundance of Adenosine Triphosphate, in Induced Pluripotent Stem Cells (PMID 32949729)
- [1-Methyl-4-phenylpyridinium affects ATP metabolic process] which results in decreased abundance of Adenosine Triphosphate, in Neural Stem Cells (PMID 32949729)
- [1-Methyl-4-phenylpyridinium affects ATP metabolic process] which results in decreased abundance of Adenosine Triphosphate, in Neurons, Cell Line, Tumor (PMID 33472166, 36858342)
- 2-(1H-indazol-4-yl)-6-(4-methanesulfonylpiperazin-1-ylmethyl)-4-morpholin-4-ylthieno(3,2-d)pyrimidine promotes the reaction [[sapanisertib results in increased ATP metabolic process] which results in decreased abundance of Adenosine Triphosphate], in Pancreas, Tumor Cells, Cultured (PMID 29384525)
- [2,3,5-(triglutathion-S-yl)hydroquinone results in increased ATP metabolic process] which results in decreased abundance of Adenosine Triphosphate, in HL-60 Cells (PMID 22523229)
- [2-(4-iodo-2,5-dimethoxyphenyl)-N-(2-methoxybenzyl)ethanamine affects ATP metabolic process] which results in decreased abundance of Adenosine Triphosphate, in Neurons, Cell Line, Tumor, Intracellular Space (PMID 39956257)
- [2-amino-3-methylimidazo(4,5-f)quinoline affects ATP metabolic process] which results in decreased abundance of Adenosine Triphosphate, in Neurons, Cell Line, Tumor (PMID 35985368)
- 3-(2,4-dichloro-5-methoxyphenyl)-2-sulfanyl-4(3H)-quinazolinone affects the reaction [STUB1 protein affects the reaction [[1-Methyl-4-phenylpyridinium affects ATP metabolic process] which results in decreased abundance of Adenosine Triphosphate]], in Neurons, Cell Line, Tumor (PMID 33472166)
